Candidate Homo sapiens genes, from OCR of the figure and alias matching: 100187907, GCN1, VAMP7

Caption: The pathways of protein synthesis and transport activated by CsRALF34 overexpression (based on the KEGG signal pathway database). Green, upregulated; red, downregulated proteins. PP2A, serine/threonine-protein phosphatase 2A; S10, 12, 24, 25, 29, 32, and 38, proteins of the small ribosomal subunit; L14, 15, 18, 19, and 35, proteins of the large ribosomal subunit; GlcII, mannosyl-oligosaccharide alpha-1,3-glucosidase; TRAP, translocon-associated protein subunit alpha; Hsp70, heat shock 70 kDa protein; p97, transitional endoplasmic reticulum ATPase; VAMP7, vesicle-associated membrane protein 7; Sec23/24, protein transporter from ER to Golgi.
Paper: Integrative Proteomics and Metabolomics Analysis Reveals the Role of Small Signaling Peptide Rapid Alkalinization Factor 34 (RALF34) in Cucumber Roots. Julia Shumilina, et al. Int J Mol Sci. 2023 Apr;24(8). PMC10140933, F12
Pathway figure: Pathways of protein synthesis and transport activated by CsRALF34 overexpression (based on the KEGG signal pathway database)
